nicotine degradation V

Source: MetaCyc pathway diagram

Identifier: PWY66-221

Processes:
1. a reduced [NADPH-hemoprotein reductase] + O2 + cotinine => an oxidized [NADPH-hemoprotein reductase] + H2O + N'-hydroxymethyl-norcotinine
   catalysed by: IIA3 [endoplasmic reticulum membrane]
2. a [reduced flavoprotein] + N'-hydroxymethyl-norcotinine + O2 => H2O + an [oxidized flavoprotein] + norcotinine
3. an [oxidized flavoprotein] + (S)-nicotine => nicotine-Δ1'5'-iminium ion + a [reduced flavoprotein]
   catalysed by: IIA3 [endoplasmic reticulum membrane] (inhibited by coumarin [endoplasmic reticulum membrane])
4. H2O + nicotine-Δ1'5'-iminium ion + O2 => cotinine + hydrogen peroxide + H+
   catalysed by: aldehyde oxidase (inhibited by raloxifene)
5. a reduced [NADPH-hemoprotein reductase] + cotinine + O2 => H2O + an oxidized [NADPH-hemoprotein reductase] + 5'-hydroxycotinine
   catalysed by: IIA3 [endoplasmic reticulum membrane]
6. 5'-hydroxycotinine => 4-oxo-4-(3-pyridyl)-N-methylbutanamide
7. 4-oxo-4-(3-pyridyl)-N-methylbutanamide => 4-oxo-4-(3-pyridyl)-butanoate
8. a reduced [NADPH-hemoprotein reductase] + cotinine + O2 => an oxidized [NADPH-hemoprotein reductase] + H2O + trans-3'-hydroxycotinine
   catalysed by: IIA3 [endoplasmic reticulum membrane] (inhibited by coumarin [endoplasmic reticulum membrane])
9. UDP-α-D-glucuronate + trans-3'-hydroxycotinine => H+ + trans-3-hydroxycotinine-glucuronide + UDP
10. cotinine + UDP-α-D-glucuronate => cotinine-glucuronide + UDP
   catalysed by: UGT-1D
11. cotinine => cotinine N-oxide
12. cotinine => cotinine methonium ion
13. norcotinine => 4-oxo-4-(3-pyridyl)-butanamide
14. 4-oxo-4-(3-pyridyl)-butanamide => 4-oxo-4-(3-pyridyl)-butanoate
15. A + 4-(3-pyridyl)-butanoate => 4-(3-pyridyl)-3-butenoate + A(H2)
16. 4-hydroxy-4-(3-pyridyl)-butanoate => 4-(3-pyridyl)-3-butenoate
17. 4-(3-pyridyl)-butanoate => 3-pyridylacetate
18. A + 4-hydroxy-4-(3-pyridyl)-butanoate => A(H2) + 4-oxo-4-(3-pyridyl)-butanoate
